# 3-methylcatechol:oxygen 2,3-oxidoreductase(decyclizing)
KEGG reaction R04089

Equation:
2,3-Dihydroxytoluene + Oxygen <=> 2-Hydroxy-6-keto-2,4-heptadienoate

Compounds:
* Oxygen (C00007, O2)
* 2,3-Dihydroxytoluene (C02923, C7H8O2)
* 2-Hydroxy-6-keto-2,4-heptadienoate (C06210, C7H8O4)

Substrate-product pairs:
* 2,3-Dihydroxytoluene / 2-Hydroxy-6-keto-2,4-heptadienoate (RC01075)

Pathways:
* Xylene degradation (map00622)
* Metabolic pathways (map01100)
* Microbial metabolism in diverse environments (map01120)
* Degradation of aromatic compounds (map01220)

Enzymes:
* catechol 2,3-dioxygenase (EC 1.13.11.2)
* (EC 1.13.11.-)

Orthologs:
* catechol 2,3-dioxygenase (dmpB, xylE, K00446)
* catechol 2,3-dioxygenase (catE, K07104)
* 3-methylcatechol 2,3-dioxygenase (todE, K16270)

Cross-references:
* RHEA: 48999
